FCER1A: pathway-derived functional interactions
Reactome functional interaction network. Organism: Homo sapiens.

- FCER1A acts on [activation, same reaction] VAV1.
- FCER1A acts on [activation] CBL, CBLB, FER, GAB2, GRB2, HCLS1, ITK, LAT, LAT2, LCP2, NFATC2, PIK3CA, PIK3R1, PLA2G4A, PLCG1, PLD2, PTK2, SHC1, SOS1, SPHK1.
- FCER1A acts on and is acted on by [activation] KLRG1, PTPN11.
- FCER1A inhibits (-) [inhibition] FOS, JUN, RAF1.
- FCER1A inhibits (-) and is acted on by [activation, inhibition] HRAS, MAPK8.
- FCER1A is acted on by [activation, inhibition] BTK.
- FCER1A is acted on by [expression control] PPARA, PPARD, PPARG, USF1, USF2.
- FCER1A is functionally linked, without direction, to [same complex, shared input] DOK1, FCGR2B, FYN, IGHE, IGHV, IGHV1-2, IGHV1-46, IGHV1-69, IGHV2-5, IGHV2-70, IGHV3-11, IGHV3-13, IGHV3-23, IGHV3-30, IGHV3-33, IGHV3-48, IGHV3-53, IGHV3-7, IGHV3-9, IGHV4-34, IGHV4-39, IGHV4-59, IGHV7-81, IGKC, IGKV1-12, IGKV1-16, IGKV1-17, IGKV1-33, IGKV1-39, IGKV1-5, IGKV1D-12, IGKV1D-16, IGKV2-29, IGKV2-30, IGKV2D-28, IGKV2D-30, IGKV2D-40, IGKV3-11, IGKV3-15, IGKV3-20, IGKV3D-20, IGKV4-1, IGKV5-2, IGLC1, IGLC2, IGLC3, IGLC6, IGLC7, IGLV, IGLV1-40, IGLV1-44, IGLV1-47, IGLV1-51, IGLV2-11, IGLV2-14, IGLV2-23, IGLV2-8, IGLV3-1, IGLV3-19, IGLV3-21, IGLV3-25, IGLV3-27, IGLV6-57, IGLV7-43, INPP5D, LYN, RASA1, SYK, V1-11, V1-13, V1-16, V1-20, V1-3, V1-5, V1-7, V1-9, V2-11, V2-15, V2-17, V2-19, V2-8, V3-2, V3-3, V3-4, V4-1, V4-2, V4-6, V5-1, V5-4, V5-6, WIPF1.
- FCER1A is functionally linked, without direction, to [same complex] FCER1G, MS4A2.